enabled by CDC1 Scer
Organism: Saccharomyces cerevisiae S288C
Type: Gene Ontology causal activity model
Gene products: CDC1

Activities:
1. activity of CDC1 [PMID 33112703]
   is causally upstream of or within step 2 (GPI anchor biosynthetic process) [PMID 33112703]

2. GPI anchor biosynthetic process
   occurs in: Golgi medial cisterna membrane [PMID 33112703]